Lidocaine + NADPH + Oxygen + H+ <=> 3-Hydroxylidocaine + NADP+ + H2O
KEGG reaction R08294

Equation
Lidocaine + NADPH + Oxygen + H+ <=> 3-Hydroxylidocaine + NADP+ + H2O

Compounds
- H2O (C00001, H2O)
- NADPH (C00005, C21H30N7O17P3)
- NADP+ (C00006, C21H29N7O17P3)
- Oxygen (C00007, O2)
- H+ (C00080, H)
- Lidocaine (C07073, C14H22N2O)
- 3-Hydroxylidocaine (C16560, C14H22N2O2)

Substrate-product pairs
- NADPH / NADP+ (RC00001)
- Lidocaine / 3-Hydroxylidocaine (RC00046)

Pathways
- Drug metabolism - cytochrome P450 (map00982)

Enzymes
- unspecific monooxygenase (EC 1.14.14.1)
- (EC 1.14.14.-)

Orthologs
- cytochrome P450 family 1 subfamily A2 (CYP1A2, K07409): human CYP1A2
- cytochrome P450 family 3 subfamily A4 (CYP3A4, K17689): human CYP3A4

Comment
- CYP1A2, CYP3A4
